# glutathione metabolism II

Organism: Pseudomonas aeruginosa PAO1
Source: PAMDB

## Proteins
Glutamate--cysteine ligase (gshA, PA5203); probable ATP-binding component of ABC transporter (PA2350); Soluble pyridine nucleotide transhydrogenase (sthA, PA2991)

## Metabolites
Adenosine diphosphate; Phosphate; Water; NADP; NADPH; Oxidized glutathione; Hydrogen Ion; Adenosine triphosphate; L-Cysteine; Sodium; Glycine; Glutathione; Gamma-Glutamylcysteine; L-Glutamic acid